Mechanotransduction at the Plasma Membrane-Cytoskeleton Interface
Mechanotransduction at the Plasma Membrane-Cytoskeleton Interface. Iván P. Uray, et al. Int J Mol Sci. 2021 Nov;22(21):11566. PMC8584042, F2

The integration of mechanical, hormonal, and growth signaling determining transcriptional regulation. Signaling routes in cancer cells activated by mechanical forces and stretching converge with growth pathways mediated through receptor tyrosine kinase (RTK) growth factor receptors and G-protein coupled receptors (GPCRs) upon LATS1/2, to modulate the Hippo pathway. Shared targets of the F-actin kinase (FAK) and Piezo1 include the serum response factor (SRF) and AP-1. (blunt ends indicate inhibition and arrows indicate simulation).

Possible Homo sapiens genes, matched automatically to the figure's text: RHO, SRF, SRC, LATS1, LATS2, AN, PIEZO1
Possible Mus musculus genes, matched automatically to the figure's text: Rho, Srf, Src, Lats1, Lats2, Egf, ras, Piezo1
